MNXR143414: Thermotoga maritima glycolipid 2 formation

Reaction: 2 UDP + Thermotoga maritima glycolipid 2 + 2 acyl carrier protein = 2 UDP-alpha-D-glucose + 2 palmitoyl-[acyl-carrier protein] + glycerol
Not balanced or not checked.
Compounds:
- UDP (MNXM1102128; chebi:58223), C9H11N2O12P2, charge -3, SMILES O=C1C=CN([C@@H]2O[C@H](COP(=O)([O-])OP(=O)([O-])[O-])[C@@H](O)[C@H]2O)C(=O)N1
- Thermotoga maritima glycolipid 2 (MNXM148516; biggM:TM_GL2)
- acyl carrier protein (named as in the source reaction)
- UDP-alpha-D-glucose (MNXM1364019; chebi:58885), C15H22N2O17P2, charge -2, SMILES O=C1C=CN([C@@H]2O[C@H](COP(=O)([O-])OP(=O)([O-])O[C@H]3O[C@H](CO)[C@@H](O)[C@H](O)[C@H]3O)[C@@H](O)[C@H]2O)C(=O)N1
- palmitoyl-[acyl-carrier protein] (MNXM728536; chebi:5697), C16H31OS*, charge 0, SMILES [*]SC(=O)CCCCCCCCCCCCCCC
- glycerol (MNXM89612; chebi:17754), C3H8O3, charge 0, SMILES OCC(O)CO

The same reaction in each source database:
- BiGG TM_GL2 (Thermotoga maritima glycolipid 2 formation): 2 Acyl carrier protein + 2 H+ + 2 UDP C9H11N2O12P2 + Thermotoga maritima glycolipid 2 = Glycerol + 2 Palmitoyl-ACP (n-C16:0ACP) + 2 UDPglucose
